Automatic matches of the figure's words to Homo sapiens gene names (unchecked): BMP6, BMP7, IHH, SHH, PTCH1, SMO, SMAD5, SMAD1, SMAD4, RUNX2, GLI1

Caption: Schematic drawing of the possible signalling pathways regulated by PACAP in bone formation. PAC1 receptor activation leads to the increase of intracellular cAMP, which activates PKA. Downstream targets of PKA can be CREB or Runx2 transcription factors which activations induce the expression of collagen type I, osterix, osteocalcin, ostepontin and ALP. BMP6 and BMP7 binding to BMPR1 triggers the activation of Smad cascade which can induce the expression of collagen type I, osterix, osteocalcin, ostepontin, ALP and IHH. The activation of BMP signalling is fine-tuned by the activation of PACAP signalling. Runx2 phosphorylation can occur via BMPR1 activation, showing a PACAP independent mechanism. IHH and SHH activate Gli1 transcription factor which is inhibited by PACAP signalling. This signalling pathway is also responsible for the activation of collagen type I and ALP expression. Increased ALP expression and activation elevates the Ca2+ phosphate production. PACAP signalling keeps a balance between BMP and hedgehog signalling activation via this regulates proper bone formation.
Paper: Signalling Alterations in Bones of Pituitary Adenylate Cyclase Activating Polypeptide (PACAP) Gene Deficient Mice. Gergő Józsa, et al. Int J Mol Sci. 2018 Sep;19(9):2538. PMC6163297, Figure 6
Pathway figure: Schematic drawing of the possible signalling pathways regulated by PACAP in bone formation
